Regulon: PreQ1 regulon
Species: Staphylococcus aureus subsp. aureus N315
Database: RegPrecise 3
Biological process: Queuosine biosynthesis
Effector: Pre-queuosine1
Regulator family: RF00522
Regulog: PreQ1 - Staphylococcaceae
Regulator type: RNA regulatory element
Size: 4 genes in 2 operons
Method: comparative genomics reconstruction; positions are relative to the first gene's start codon

Regulated operons:
Operon queC-queD-queE
  Element: AATATCAGAGGTTTC... at -217 (score 34.9)
  queC (SA0667): Queuosine Biosynthesis QueC ATPase
  queD (SA0666): Queuosine biosynthesis QueD, PTPS-I
  queE (SA0665): 7-cyano-7-deazaguanosine (preQ0) biosynthesis protein QueE
Operon ypdP
  Element: ATTGAGCGGTTTCTA... at -53 (score 14.8)
  ypdP (SA1265): Substrate-specific component YpdP (COG1738) of predicted queuosine-regulated ECF transporter
